a [28S-rRNA]-3'-adenosine-3'-phosphate (cpd48444) in ModelSEED biochemistry

formula C10H11N5O10P2R, charge -3; SMILES *OP(=O)([O-])OC[C@H]1O[C@@H](n2cnc3c(N)ncnc32)[C@H](O)[C@@H]1OP(=O)([O-])[O-]

Synonyms: a 28S-rRNA 3'-terminal-phosphate; a 28S-rRNA with 3' phosphate; a 3'-phosphate-terminated 28S-rRNA; a 3'-phospho-[28S-rRNA]; a [28S-rRNA]-3'-ribunucleoside-3'-phosphate

MetaCyc 28S-rRNA-3prime-Adenosine-3prime-P

Formed in:
- H2O + a [28S-rRNA] containing guanosine-adenosine pair <=> H+ + a [28S-rRNA]-3'-adenosine-3'-phosphate + a 5'-hydroxy-guanosine-3'-[28S-rRNA] (rxn58581)
- H2O + a [28S-rRNA]-3'-adenosine-2',3'-cyclophosphate <=> H+ + a [28S-rRNA]-3'-adenosine-3'-phosphate (rxn59142)